MIR196/F (MicoRNA 196 family)
Signalling relations curated in SPIKE. Organism: Homo sapiens.

- Family with members: MIR196B, MIR196A1, MIR196A2
- Downstream: MIR196/F inhibits (-) ABL1 by mrna stability [Colicelli 2010, PMID 20841568]